Ortholog: Ras-related C3 botulinum toxin substrate 2
KEGG ortholog K07860
Symbol: RAC2

Pathways:
* MAPK signaling pathway (map04010)
* Ras signaling pathway (map04014)
* Rap1 signaling pathway (map04015)
* cAMP signaling pathway (map04024)
* Chemokine signaling pathway (map04062)
* Sphingolipid signaling pathway (map04071)
* Phagosome (map04145)
* Wnt signaling pathway (map04310)
* Axon guidance (map04360)
* VEGF signaling pathway (map04370)
* Focal adhesion (map04510)
* Integrin signaling (map04518)
* Cadherin signaling (map04519)
* Adherens junction (map04520)
* Neutrophil extracellular trap formation (map04613)
* Natural killer cell mediated cytotoxicity (map04650)
* B cell receptor signaling pathway (map04662)
* Fc epsilon RI signaling pathway (map04664)
* Fc gamma R-mediated phagocytosis (map04666)
* Leukocyte transendothelial migration (map04670)
* Regulation of actin cytoskeleton (map04810)
* Prion disease (map05020)
* Yersinia infection (map05135)
* Human cytomegalovirus infection (map05163)
* Human immunodeficiency virus 1 infection (map05170)
* Pathways in cancer (map05200)
* Colorectal cancer (map05210)
* Pancreatic cancer (map05212)
* Choline metabolism in cancer (map05231)
* Diabetic cardiomyopathy (map05415)
* Viral myocarditis (map05416)
* Fluid shear stress and atherosclerosis (map05418)

Diseases:
* Primary immunodeficiency disease (H01725)

Functional classification:
* KEGG Orthology (KO) > Brite Hierarchies > Protein families: signaling and cellular processes > GTP-binding proteins
* GTP-binding proteins > Small (monomeric) G-proteins > Rho Family > Rac/Cdc42 [OT]

Genes in model organisms:
* Homo sapiens (human): RAC2
* Mus musculus (house mouse): Rac2
* Rattus norvegicus (rat): Rac2
* Danio rerio (zebrafish): rac2

References:
* Didsbury J et al. rac, a novel ras-related family of proteins that are botulinum toxin substrates. J Biol Chem 264:16378-82 (1989) PMID:2674130
* Holland M et al. RAC2, AEP, and ICAM1 expression are associated with CNS disease in a mouse model of pre-B childhood acute lymphoblastic leukemia. Blood 118:638-49 (2011) doi:10.1182/blood-2010-09-307330
